MNXR123063: 2-chloro-4-methylphenol 6-monooxygenase

Reaction: H(+) + O2 + NADPH + 2-Chloro-4-methylphenol = NADP(+) + 3-chloro-5-methylcatechol + H2O
Mass and charge balanced.
Compounds:
- H(+) (MNXM1; mnx:PROTON), H, charge 1, SMILES [H+]
- O2 (MNXM735438; chebi:15379), O2, charge 0, SMILES O=O
- NADPH (MNXM738702; chebi:57783), C21H26N7O17P3, charge -4, SMILES NC(=O)C1=CN([C@@H]2O[C@H](COP(=O)([O-])OP(=O)([O-])OC[C@H]3O[C@@H](N4C=NC5=C4N=CN=C5N)[C@H](OP(=O)([O-])[O-])[C@@H]3O)[C@@H](O)[C@H]2O)C=CC1
- 2-Chloro-4-methylphenol (MNXM9801; chebi:79732), C7H7ClO, charge 0, SMILES CC1=CC=C(O)C(Cl)=C1
- NADP(+) (MNXM5; chebi:58349), C21H25N7O17P3, charge -3, SMILES NC(=O)C1=CC=C[N+]([C@@H]2O[C@H](COP(=O)([O-])OP(=O)([O-])OC[C@H]3O[C@@H](N4C=NC5=C4N=CN=C5N)[C@H](OP(=O)([O-])[O-])[C@@H]3O)[C@@H](O)[C@H]2O)=C1
- 3-chloro-5-methylcatechol (MNXM9992; metacycM:CPD-10650), C7H7ClO2, charge 0, SMILES CC1=CC(O)=C(O)C(Cl)=C1
- H2O (WATER; mnx:WATER), H2O, charge 0, SMILES [H]O[H]
EC numbers: 1.14.13; 1.14.13.20 (2,4-dichlorophenol 6-monooxygenase)

The same reaction in each source database:
- MetaCyc RXN-9900 (2-chloro-4-methylphenol 6-monooxygenase; 2-chloro-4-methylphenol hydroxylase): 2-chloro-4-methylphenol + dioxygen + NADPH + H+ => 3-chloro-5-methylcatechol + H2O + NADP+
- ModelSEED rxn25919 (2-chloro-4-methylphenol hydroxylase; 2-chloro-4-methylphenol 6-monooxygenase; RXN-9900.c): NADPH + O2 + H+ + 2-Chloro-p-cresol = H2O + NADP + 3-chloro-5-methylcatechol
